Isethionic Acid
Mus musculus, Comparative Toxicogenomics Database, MeSH D007513

Interactions in context:
- SLCO1A1 protein affects the abundance of Isethionic Acid (PMID 21561886)
- SLCO1A4 protein affects the abundance of Isethionic Acid (PMID 21561886)
